MNXR202003: reaction in the MetaNetX namespace

Reaction: gamma-L-glutamylethanolamide + H(+) + ADP + phosphate = ethanolamine + ATP + L-glutamate
Mass and charge balanced.
Compounds:
- gamma-L-glutamylethanolamide (MNXM1378067; chebi:193054), C7H14N2O4, charge 0, SMILES [NH3+][C@@H](CCC(=O)NCCO)C(=O)[O-]
- H(+) (MNXM1; mnx:PROTON), H, charge 1, SMILES [H+]
- ADP (MNXM40333; chebi:456216), C10H12N5O10P2, charge -3, SMILES NC1=NC=NC2=C1N=CN2[C@@H]1O[C@H](COP(=O)([O-])OP(=O)([O-])[O-])[C@@H](O)[C@H]1O
- phosphate (MNXM9; chebi:43474), HO4P, charge -2, SMILES [H]OP(=O)([O-])[O-]
- ethanolamine (MNXM218; chebi:57603), C2H8NO, charge 1, SMILES [NH3+]CCO
- ATP (MNXM3; chebi:30616), C10H12N5O13P3, charge -4, SMILES NC1=NC=NC2=C1N=CN2[C@@H]1O[C@H](COP(=O)([O-])OP(=O)([O-])OP(=O)([O-])[O-])[C@@H](O)[C@H]1O
- L-glutamate (MNXM741173; chebi:29985), C5H8NO4, charge -1, SMILES [NH3+][C@@H](CCC(=O)[O-])C(=O)[O-]

The same reaction in each source database:
- Rhea 73903: ethanolamine + L-glutamate + ATP = gamma-L-glutamylethanolamide + ADP + phosphate + H(+)
